RALA (v-ral simian leukemia viral oncogene homolog A (ras related))
Signalling relations curated in SPIKE. Organism: Homo sapiens.

- Upstream: MYC activates (+) RALA by transcription regulation. MYC putative target genes [Zeller 2006, PMID 17093053]
- Upstream: RAL-GEFs activates (+) RALA [Neel 2011, PMID 21779498]
- Upstream: RALGDS activates (+) RALA by physical interaction [Ferro 2010, PMID 20478380]
- Downstream: RALA activates (+) RALBP1 by physical interaction [Jullien-Flores 1995, PMID 7673236]
- Interacts with: EXOC5 (IP) [PMID 16713569]; SMAD4 (Y2H) [PMID 15231748]; HRAS [PMID 19222999]; CALM3 (Y2H) [PMID 12034722]